TMEM151A (Homo sapiens): relations recorded in Comparative Toxicogenomics Database
Pathway Commons computed the links between genes from records about chemicals. Many just mean that two genes share a chemical or a treatment in the cited papers.

TMEM151A has its state changed by CXCL8 [PMID 25435355, 28238931]; HSPA1A [PMID 25435355, 31730894].
TMEM151A is affected by N-Nitrosopyrrolidine [PMID 32234424]; aldehyde [PMID 25014914]; benzo[a]pyrene [PMID 25435355, 27901495, 32234424]; bis(2-ethylhexyl) phthalate [PMID 31163220]; bisphenol A [PMID 31601247]; butanal [PMID 26079696]; cisplatin [PMID 27392435]; fulvestrant [PMID 31601247]; hydrogen peroxide [PMID 20044591]; lead(0) [PMID 28903495]; pentanal [PMID 26079696]; propanal [PMID 26079696]; triclosan [PMID 30510588]; valproic acid [PMID 29154799].